Ubiquinone biosynthesis in Ectopseudomonas oleovorans (Pseudomonas oleovorans)

Class: Cofactor biosynthesis

Member: Ubiquinone/menaquinone biosynthesis C-methyltransferase UbiE, gene ubiE, UniProt Q9Z5E9, EC 2.1.1.163, 2.1.1.201
  a 2-demethylmenaquinol + S-adenosyl-L-methionine = a menaquinol + S-adenosyl-L-homocysteine + H(+) [RHEA:42640]
  a 2-methoxy-6-(all-trans-polyprenyl)benzene-1,4-diol + S-adenosyl-L-methionine = a 5-methoxy-2-methyl-3-(all-trans-polyprenyl)benzene-1,4-diol + S-adenosyl-L-homocysteine + H(+) [RHEA:28286]
